ARHGEF16 (Rho guanine nucleotide exchange factor (GEF) 16)
Signalling relations curated in SPIKE. Organism: Homo sapiens.

- Member of: ARHGEFs (family)
- Interacts with: SFN [PMID 15778465]; YWHAZ [PMID 15161933]; YWHAG (Y2H) [PMID 17145710]